Porphyrin and chlorophyll metabolism

Organism: Saccharomyces cerevisiae S288C
Source: YMDB

Reactions of these enzymes among the pathway's metabolites
1. Iron(2+) + Protoporphyrin IX => Heme + hydron; enzyme: Ferrochelatase, mitochondrial (HEM15)
2. 5-Aminolevulinic acid => water + Porphobilinogen + hydron; enzyme: Delta-aminolevulinic acid dehydratase (HEM2)
3. Sirohydrochlorin + Iron(2+) => hydron + Siroheme; enzyme: Siroheme biosynthesis protein MET8 (MET8)
4. Hydroxymethylbilane => Uroporphyrinogen III + water; enzyme: Uroporphyrinogen-III synthase (HEM4)
5. Uroporphyrinogen III + hydron => Coproporphyrinogen III + Carbon dioxide; enzyme: Uroporphyrinogen decarboxylase (HEM12)

Proteins
5-aminolevulinate synthase, mitochondrial (HEM1, YDR232W, P09950); Uroporphyrinogen-III C-methyltransferase (MET1, YKR069W, P36150); Cytochrome c heme lyase (CYC3, YAL039C, P06182); Ferrochelatase, mitochondrial (HEM15, YOR176W, P16622); Protoporphyrinogen oxidase (HEM14, YER014W, P40012); Delta-aminolevulinic acid dehydratase (HEM2, YGL040C, P05373); Coproporphyrinogen-III oxidase (HEM13, YDR044W, P11353); Uroporphyrinogen decarboxylase (HEM12, YDR047W, P32347); NAD(P)H-dependent FMN reductase LOT6 (LOT6, YLR011W, Q07923); Porphobilinogen deaminase (HEM3, YDL205C, P28789); Glutamyl-tRNA synthetase, mitochondrial (MSE1, YOL033W, P48525); Siroheme biosynthesis protein MET8 (MET8, YBR213W, P15807); Uroporphyrinogen-III synthase (HEM4, YOR278W, P06174); Frataxin homolog, mitochondrial (YFH1, YDL120W, Q07540); Glutamyl-tRNA synthetase, cytoplasmic (GUS1, YGL245W, P46655)

Metabolites
Glycine; Heme; Protoporphyrin IX; 5-Aminolevulinic acid; Coproporphyrinogen III; Hydroxymethylbilane; Protoporphyrinogen IX; Iron(3+); L-Threonine; Sirohydrochlorin; Uroporphyrinogen III; L-Glutamic acid; Iron(2+); Porphobilinogen; Heme A; Siroheme; Precorrin-2; Protoheme IX; 5-aminolevulinate